Tretinoin (part 6 of 15)
Homo sapiens, Comparative Toxicogenomics Database, MeSH D014212

- [Tretinoin co-treated with Arsenic Trioxide] results in decreased expression of CYP1B1 mRNA (PMID 15894607)
- [Tretinoin co-treated with Tetrachlorodibenzodioxin] results in increased expression of CYP1B1 mRNA (PMID 21376804)
- Tretinoin inhibits the reaction [Tetrachlorodibenzodioxin results in increased expression of CYP1B1 mRNA] (PMID 15075337)
- BMS453 inhibits the reaction [Tretinoin inhibits the reaction [Calcitriol results in increased expression of CYP24A1 mRNA]] (PMID 16289102)
- Tretinoin inhibits the reaction [Calcifediol results in increased expression of CYP24A1 mRNA] (PMID 16289102)
- Tretinoin inhibits the reaction [Calcitriol results in increased expression of CYP24A1 mRNA] (PMID 16289102)
- 2,2-dimethyl-3-(4-(naphthalen-2-ylamino)phenyl)-3-(1,2,4)triazol-1-yl-propionic acid methyl ester promotes the reaction [Tretinoin results in increased expression of CYP26A1 mRNA] (PMID 21838328)
- AGN 193109 inhibits the reaction [Tretinoin results in increased expression of CYP26A1 mRNA] (PMID 30709899)
- Arsenic affects the reaction [Tretinoin results in increased expression of CYP26A1 mRNA] (PMID 18288313)
- CYP26A1 exon SNP results in decreased metabolism of Tretinoin (PMID 17460545)
- CYP26A1 mRNA results in increased metabolism of Tretinoin (PMID 12091498)
- CYP26A1 protein binds to and results in increased metabolism of Tretinoin (PMID 21906690)
- CYP26A1 protein inhibits the reaction [Tretinoin results in increased activity of FAS protein] (PMID 15703382)
- CYP26A1 protein inhibits the reaction [Tretinoin results in increased activity of TNF protein] (PMID 15703382)
- CYP26A1 protein inhibits the reaction [Tretinoin results in increased activity of TNFSF10 protein] (PMID 15703382)
- CYP26A1 protein inhibits the reaction [Tretinoin results in increased expression of RARA mRNA] (PMID 15703382)
- CYP26A1 protein polymorphism results in decreased metabolism of Tretinoin (PMID 17460545)
- CYP26A1 protein results in decreased abundance of Tretinoin (PMID 18059332)
- CYP26A1 protein results in increased metabolism of and results in decreased susceptibility to Tretinoin (PMID 15703382)
- CYP26A1 protein results in increased metabolism of Tretinoin (PMID 16194896, 17460545, 17486130)
- CYP26A1 protein results in increased metabolism of Tretinoin metabolite (PMID 25492813)
- [CYP26A1 protein results in increased metabolism of Tretinoin] which results in increased chemical synthesis of 4-hydroxyretinoic acid (PMID 25492813)
- CYP26A1 results in increased metabolism of Tretinoin (PMID 14532297)
- Ketoconazole inhibits the reaction [CYP26A1 mRNA results in increased metabolism of Tretinoin] (PMID 12091498)
- Ketoconazole inhibits the reaction [CYP26A1 protein inhibits the reaction [Tretinoin results in increased activity of FAS protein]] (PMID 15703382)
- Ketoconazole inhibits the reaction [CYP26A1 protein inhibits the reaction [Tretinoin results in increased activity of TNF protein]] (PMID 15703382)
- Ketoconazole inhibits the reaction [CYP26A1 protein inhibits the reaction [Tretinoin results in increased activity of TNFSF10 protein]] (PMID 15703382)
- Ketoconazole inhibits the reaction [CYP26A1 protein results in increased metabolism of and results in decreased susceptibility to Tretinoin] (PMID 15703382)
- Ketoconazole inhibits the reaction [CYP26A1 protein results in increased metabolism of Tretinoin] (PMID 21906690)
- Ketoconazole inhibits the reaction [CYP26A1 results in increased metabolism of Tretinoin] (PMID 14532297)
- [Ketoconazole results in decreased activity of CYP26A1 protein] which results in decreased metabolism of Tretinoin (PMID 25492813)
- [[Ketoconazole results in decreased activity of CYP26A1 protein] which results in decreased metabolism of Tretinoin] which results in decreased chemical synthesis of 4-hydroxyretinoic acid (PMID 25492813)
- [[Ketoconazole results in decreased activity of CYP26A1 protein] which results in decreased metabolism of Tretinoin] which results in decreased chemical synthesis of 4-oxoretinoic acid (PMID 25492813)
- [liarozole co-treated with Tretinoin] results in increased expression of CYP26A1 mRNA (PMID 21428449)
- liarozole promotes the reaction [Tretinoin results in increased expression of CYP26A1 mRNA] (PMID 21838328)
- Lithocholic Acid promotes the reaction [Tretinoin results in increased expression of CYP26A1 mRNA] (PMID 18059332)
- R 115866 inhibits the reaction [CYP26A1 protein results in increased metabolism of Tretinoin] (PMID 35650141)
- [R 115866 results in decreased activity of CYP26A1 protein] which results in decreased metabolism of Tretinoin (PMID 25492813)
- [[R 115866 results in decreased activity of CYP26A1 protein] which results in decreased metabolism of Tretinoin] which results in decreased chemical synthesis of 4-hydroxyretinoic acid (PMID 25492813)
- [[R 115866 results in decreased activity of CYP26A1 protein] which results in decreased metabolism of Tretinoin] which results in decreased chemical synthesis of 4-oxoretinoic acid (PMID 25492813)
- [R116010 co-treated with Tretinoin] results in increased expression of CYP26A1 mRNA (PMID 21428449)
- R116010 promotes the reaction [Tretinoin results in increased expression of CYP26A1 mRNA] (PMID 21838328)
- RARA protein affects the reaction [Tretinoin results in increased expression of CYP26A1 mRNA] (PMID 16194896)
- SUMO1 mutant form inhibits the reaction [Tretinoin results in increased expression of CYP26A1 mRNA] (PMID 24819975)
- [Tretinoin co-treated with RARA protein co-treated with RXRA protein] results in increased expression of CYP26A1 mRNA (PMID 17244623)
- UVI 3003 inhibits the reaction [Tretinoin results in increased expression of CYP26A1 mRNA] (PMID 30709899)
- CD2665 inhibits the reaction [Tretinoin results in increased expression of CYP26B1 mRNA] (PMID 35483669)
- CYP26B1 gene SNP results in decreased abundance of Tretinoin (PMID 29379198)
- CYP26B1 protein affects the degradation of Tretinoin (PMID 16574820)
- CYP26B1 protein binds to and results in increased metabolism of Tretinoin (PMID 21906690)
- CYP26B1 protein results in decreased activity of Tretinoin (PMID 20606468)
- CYP26B1 protein results in increased metabolism of and results in decreased abundance of Tretinoin (PMID 29379198)
- CYP26B1 protein results in increased metabolism of Tretinoin (PMID 17486130)
- CYP26B1 results in increased metabolism of Tretinoin (PMID 14532297)
- Ketoconazole inhibits the reaction [CYP26B1 protein results in increased metabolism of Tretinoin] (PMID 21906690)
- Ketoconazole inhibits the reaction [CYP26B1 results in increased metabolism of Tretinoin] (PMID 14532297)
- Quinolines analog inhibits the reaction [Tretinoin results in increased expression of CYP26B1 mRNA] (PMID 35483669)
- [R 115866 results in decreased activity of CYP26B1 protein] which results in increased activity of Tretinoin (PMID 20606468)
- R116010 promotes the reaction [Tretinoin results in increased expression of CYP26B1 mRNA] (PMID 17486130)
- Alitretinoin inhibits the reaction [CYP26C1 protein binds to and results in increased metabolism of Tretinoin] (PMID 21906690)
- CYP26C1 protein binds to and results in increased metabolism of Tretinoin (PMID 21906690)
- CYP26C1 results in increased metabolism of Tretinoin (PMID 14532297)
- Ketoconazole inhibits the reaction [CYP26C1 protein results in increased metabolism of Tretinoin] (PMID 21906690)
- CYP2C8 protein affects the metabolism of Tretinoin (PMID 15933212)
- CYP2C8 protein results in increased hydroxylation of Tretinoin (PMID 10874126)
- CYP2C8 protein results in increased metabolism of Tretinoin (PMID 12464242)
- CYP2C9 protein results in increased hydroxylation of Tretinoin (PMID 10874126)
- Tretinoin promotes the reaction [CYP2E1 protein results in increased oxidation of 4-nitrophenol] (PMID 8531136)
- CYP2S1 protein affects the metabolism of Tretinoin (PMID 16054184)
- [CYP2S1 protein co-treated with cumene hydroperoxide] results in increased oxidation of Tretinoin (PMID 19713358)
- [CYP2S1 protein co-treated with Hydrogen Peroxide] results in increased oxidation of Tretinoin (PMID 19713358)
- CYP2S1 protein results in increased metabolism of Tretinoin (PMID 12711469)
- CYP3A4 protein results in increased hydroxylation of Tretinoin (PMID 10874126)
- Tretinoin promotes the reaction [[RXRA protein binds to NR1I2 protein] which results in increased expression of CYP3A4 mRNA] (PMID 16632523)
- [Tretinoin results in increased activity of NR1I2 protein] which results in increased expression of CYP3A4 mRNA (PMID 25455453)
- CYP3A7 protein affects the metabolism of Tretinoin (PMID 16041241)
- Tretinoin inhibits the reaction [Bezafibrate results in increased expression of CYP4A11 mRNA] (PMID 16712844)
- Tretinoin inhibits the reaction [TNF protein results in increased expression of CYP4F11 mRNA] (PMID 19812349)
- 2-(2-amino-3-methoxyphenyl)-4H-1-benzopyran-4-one inhibits the reaction [Tretinoin results in decreased expression of CYP7A1 mRNA] (PMID 30709899)
- 2-(2-amino-3-methoxyphenyl)-4H-1-benzopyran-4-one inhibits the reaction [Tretinoin results in decreased expression of CYP7A1 protein] (PMID 30709899)
- CYP7A1 mRNA inhibits the reaction [Tretinoin results in increased abundance of Cholesterol] (PMID 30709899)
- HNF4A protein promotes the reaction [Tretinoin results in decreased expression of CYP7A1 mRNA] (PMID 30709899)
- [JUN protein binds to FOS protein] promotes the reaction [Tretinoin results in decreased expression of CYP7A1 mRNA] (PMID 30709899)
- pyrazolanthrone inhibits the reaction [Tretinoin results in decreased expression of CYP7A1 mRNA] (PMID 30709899)
- pyrazolanthrone inhibits the reaction [Tretinoin results in decreased expression of CYP7A1 protein] (PMID 30709899)
- Tretinoin inhibits the reaction [HNF4A protein binds to CYP7A1 promoter] (PMID 30709899)
- Tretinoin promotes the reaction [FOS protein binds to CYP7A1 promoter] (PMID 30709899)
- Tretinoin promotes the reaction [JUN protein binds to CYP7A1 promoter] (PMID 30709899)
- Tretinoin promotes the reaction [[JUN protein binds to FOS protein] which binds to CYP7A1 promoter] (PMID 30709899)
- Tretinoin promotes the reaction [Ursodeoxycholic Acid results in decreased expression of CYP7A1 mRNA] (PMID 21274875)
- Ursodeoxycholic Acid promotes the reaction [Tretinoin results in decreased expression of CYP7A1 mRNA] (PMID 21274875)
- [Tretinoin co-treated with Arsenic Trioxide] results in decreased expression of CYTL1 mRNA (PMID 15894607)
- [Tretinoin co-treated with Arsenic Trioxide] results in decreased expression of DAG1 mRNA (PMID 15894607)
- DAPK2 protein affects the reaction [Tretinoin promotes the reaction [bafilomycin A results in increased expression of MAP1LC3B protein modified form]] (PMID 28978663)
- TP73 protein affects the reaction [Tretinoin results in increased expression of DAPK2 mRNA] (PMID 28978663)
- TP73 protein affects the reaction [Tretinoin results in increased expression of DAPK2 protein] (PMID 28978663)
- [sodium arsenite co-treated with Tretinoin] results in decreased expression of DBH protein (PMID 39571964)
- [sodium arsenite co-treated with Tretinoin] results in increased expression of DCD protein (PMID 39571964)
- [sodium arsenite co-treated with Tretinoin] results in decreased expression of DCTN4 protein (PMID 39571964)
- [sodium arsenite co-treated with Tretinoin] results in decreased expression of DCUN1D5 protein (PMID 39571964)
- MGAT5 protein inhibits the reaction [Tretinoin results in increased expression of DDIT3 protein] (PMID 17031849)
- Thiophenes analog promotes the reaction [Tretinoin results in decreased expression of DDX10 mRNA] (PMID 16140955)
- Thiophenes analog promotes the reaction [Tretinoin results in decreased expression of DDX18 mRNA] (PMID 16140955)
- [Tretinoin co-treated with Arsenic Trioxide] results in increased expression of DEFA3 mRNA (PMID 15894607)
- [Tretinoin co-treated with Arsenic Trioxide] results in increased expression of DEFA4 mRNA (PMID 15894607)
- [Tretinoin co-treated with IFNG protein] results in increased cleavage of DFFA protein (PMID 17960384)
- [Tretinoin co-treated with Paclitaxel] results in increased cleavage of DFFA protein (PMID 17701358)
- [Tretinoin co-treated with Arsenic Trioxide] results in increased expression of DHRS9 mRNA (PMID 15894607)
- [Tretinoin co-treated with Paclitaxel] affects the localization of DIABLO protein (PMID 18098270)
- [Tretinoin co-treated with Paclitaxel] results in increased expression of DIABLO protein (PMID 17701358)
- [Tretinoin co-treated with Zoledronic Acid] results in decreased expression of DIABLO protein (PMID 20349282)
- [sodium arsenite co-treated with Tretinoin] results in decreased expression of DKC1 protein (PMID 39571964)
- [NTF3 protein co-treated with Tretinoin] results in increased expression of DLG4 protein (PMID 16996685)
- [sodium arsenite co-treated with Tretinoin] results in increased expression of DNAJA1 protein (PMID 39571964)
- [Tretinoin co-treated with Arsenic Trioxide] results in decreased expression of DNAJB9 mRNA (PMID 15894607)
- [sodium arsenite co-treated with Tretinoin] results in decreased expression of DNM2 protein (PMID 39571964)
- [sodium arsenite co-treated with Tretinoin] results in decreased expression of DNPH1 protein (PMID 39571964)
- Tretinoin inhibits the reaction [PAX3 protein binds to DPYSL2 promoter] (PMID 17229153)
- Tretinoin inhibits the reaction [TFAP2A protein binds to DPYSL2 promoter] (PMID 17229153)
- Tretinoin promotes the reaction [ZMYND8 protein binds to DRD2 gene] (PMID 26655721)
- Tretinoin promotes the reaction [ZMYND8 protein binds to DRD2 promoter] (PMID 26655721)
- ZMYND8 protein affects the reaction [Tretinoin results in increased expression of DRD2 mRNA] (PMID 26655721)
- Tretinoin inhibits the reaction [Benzo(a)pyrene results in increased expression of E2F1 protein] (PMID 16406622)
- [Tretinoin co-treated with Ascorbic Acid] results in increased expression of EDN1 mRNA (PMID 16443354)
- [Tretinoin co-treated with Ascorbic Acid] results in decreased expression of EDN3 mRNA (PMID 16443354)
- [sodium arsenite co-treated with Tretinoin] results in decreased expression of EEF1A1 protein (PMID 39571964)
- [sodium arsenite co-treated with Tretinoin] results in increased expression of EEF1A1 protein (PMID 39571964)
- [Tretinoin co-treated with Arsenic Trioxide] results in decreased expression of EEF1A1 protein (PMID 15894607)
- [Tretinoin co-treated with Tamoxifen] results in increased expression of EEF1A1 protein (PMID 17098229)
- EEF1A2 protein affects the reaction [Tretinoin affects the expression of MAP2 protein] (PMID 35594436)
- EEF1A2 protein affects the reaction [Tretinoin results in increased expression of TH protein] (PMID 35594436)
- [Tretinoin co-treated with Arsenic Trioxide] results in decreased expression of EEF1B2 protein (PMID 15894607)
- [Tretinoin co-treated with Arsenic Trioxide] results in decreased expression of EEF1D protein (PMID 15894607)
- Dactinomycin inhibits the reaction [Tretinoin results in increased expression of EFNB2 mRNA] (PMID 16688769)
- EGF protein results in decreased activity of Tretinoin (PMID 11171635)
- [Tretinoin co-treated with EGF protein co-treated with NOG protein] results in increased expression of SOX10 mRNA (PMID 17196394)
- [Tretinoin co-treated with EGF protein] results in increased expression of NKX2-2 mRNA (PMID 17196394)
- SUMO1 mutant form inhibits the reaction [Tretinoin results in increased expression of EGR1 mRNA] (PMID 24819975)
- [Arsenic Trioxide co-treated with Tretinoin] results in decreased expression of EIF2S3B mRNA (PMID 38179723)
- Thiophenes analog promotes the reaction [Tretinoin results in decreased expression of EIF3B mRNA] (PMID 16140955)
- Thiophenes analog promotes the reaction [Tretinoin results in decreased expression of EIF3C mRNA] (PMID 16140955)
- [Tretinoin co-treated with Arsenic Trioxide] results in decreased expression of EIF4A1 protein (PMID 15894607)
- Thiophenes analog promotes the reaction [Tretinoin results in decreased expression of EIF4E mRNA] (PMID 16140955)
- Thiophenes analog promotes the reaction [Tretinoin results in decreased expression of EIF4EBP1 mRNA] (PMID 16140955)
- [Tretinoin co-treated with Arsenic Trioxide] results in increased expression of EIF4G1 mRNA (PMID 15894607)
- PDCD4 protein promotes the reaction [Tretinoin results in increased expression of EIF4G2 protein] (PMID 17259349)
- Tretinoin results in increased expression of and results in increased localization of EIF4G2 protein (PMID 18491231)
- [sodium arsenite co-treated with Tretinoin] results in increased expression of ENDOD1 protein (PMID 39571964)
- [sodium arsenite co-treated with Tretinoin] results in decreased expression of ENO1 protein (PMID 39571964)
- [sodium arsenite co-treated with Tretinoin] results in decreased expression of ENO3 protein (PMID 39571964)
- EP300 protein promotes the reaction [Tretinoin results in increased expression of ITGB2 mRNA] (PMID 16581781)
- [GABPA protein binds to EP300 protein] promotes the reaction [Tretinoin results in increased expression of ITGB2 mRNA] (PMID 16581781)
- ESR1 protein promotes the reaction [Tretinoin results in increased expression of SLC5A5 protein] (PMID 16730657)
- [[aluminum chlorhydrate results in increased abundance of Aluminum] co-treated with [Tretinoin co-treated with Estradiol]] affects the localization of ESR2 protein (PMID 31945389)
- [[aluminum chlorhydrate results in increased abundance of Aluminum] which co-treated with Tretinoin] results in decreased expression of and affects the localization of ESR2 protein (PMID 31945389)
- [Tretinoin co-treated with Estradiol] affects the localization of ESR2 protein (PMID 31945389)
- [sodium arsenite co-treated with Tretinoin] results in decreased expression of EXOSC3 protein (PMID 39571964)
- Tretinoin inhibits the reaction [[Chir 99021 co-treated with 4-(5-benzo(1,3)dioxol-5-yl-4-pyridin-2-yl-1H-imidazol-2-yl)benzamide] results in increased expression of EYA1 mRNA] (PMID 31711903)
- Arsenic Trioxide inhibits the reaction [Tretinoin results in decreased expression of F3 mRNA] (PMID 10803529)
- Arsenic Trioxide inhibits the reaction [Tretinoin results in decreased expression of F3 protein] (PMID 10803529)
- Cycloheximide inhibits the reaction [Tretinoin results in decreased expression of F3 mRNA] (PMID 11876987)
- Tretinoin results in decreased expression of and results in decreased activity of F3 protein (PMID 10803529)
- F5 protein results in decreased susceptibility to Tretinoin (PMID 10734661)
- [Tretinoin co-treated with Arsenic Trioxide] results in decreased expression of F8 protein (PMID 15894607)
- [15-deoxy-delta(12,14)-prostaglandin J2 co-treated with Tretinoin] results in increased expression of FABP4 mRNA (PMID 16573735)
- [Pioglitazone co-treated with Tretinoin] results in increased expression of FABP4 mRNA (PMID 16573735)
- [Tretinoin co-treated with Zoledronic Acid] results in increased expression of FADD protein (PMID 20349282)
- [IFNG protein co-treated with Tretinoin] results in increased expression of FAS mRNA (PMID 16136269)
- [IFNG protein co-treated with Tretinoin] results in increased expression of FAS protein (PMID 16136269)
- [Tretinoin co-treated with Zoledronic Acid] results in increased expression of FAS protein (PMID 20349282)
- [Clozapine co-treated with Hydrogen Peroxide co-treated with Tretinoin] results in increased expression of FASLG mRNA (PMID 16510162)
- [Arsenic Trioxide co-treated with Tretinoin] results in decreased expression of FASN mRNA (PMID 38179723)
- SMAD3 protein inhibits the reaction [Tretinoin results in decreased expression of FBN2] (PMID 24374174)
- TGFB3 protein inhibits the reaction [Tretinoin results in decreased expression of FBN2] (PMID 24374174)
- [Tretinoin co-treated with Arsenic Trioxide] results in decreased expression of FBXO25 mRNA (PMID 15894607)
- Arsenic Trioxide promotes the reaction [Tretinoin results in decreased expression of FBXW7 protein] (PMID 30093655)
- Tretinoin promotes the reaction [Arsenic Trioxide results in decreased expression of FBXW7 protein] (PMID 30093655)
- [Tretinoin co-treated with Arsenic Trioxide] results in increased expression of FERMT3 mRNA (PMID 15894607)
- Ursodeoxycholic Acid promotes the reaction [Tretinoin results in increased expression of FGF19 mRNA] (PMID 21274875)
- [Tretinoin co-treated with SHH protein co-treated with FGF8 protein] results in increased expression of GFRA1 mRNA (PMID 17085092)
- [Tretinoin co-treated with SHH protein co-treated with FGF8 protein] results in increased expression of GLI1 mRNA (PMID 17085092)
- [Tretinoin co-treated with SHH protein co-treated with FGF8 protein] results in increased expression of NEFL protein (PMID 17085092)
- [Tretinoin co-treated with SHH protein co-treated with FGF8 protein] results in increased expression of NEFM protein (PMID 17085092)
- [Tretinoin co-treated with SHH protein co-treated with FGF8 protein] results in increased expression of NR4A2 mRNA (PMID 17085092)
- [Tretinoin co-treated with SHH protein co-treated with FGF8 protein] results in increased expression of NTRK1 mRNA (PMID 17085092)
- [Tretinoin co-treated with SHH protein co-treated with FGF8 protein] results in increased expression of NTRK2 mRNA (PMID 17085092)
- [Tretinoin co-treated with SHH protein co-treated with FGF8 protein] results in increased expression of NTRK3 mRNA (PMID 17085092)
- [Tretinoin co-treated with SHH protein co-treated with FGF8 protein] results in increased expression of PTCH1 mRNA (PMID 17085092)
- [Tretinoin co-treated with SHH protein co-treated with FGF8 protein] results in increased expression of RBFOX3 protein (PMID 17085092)
- [Tretinoin co-treated with SHH protein co-treated with FGF8 protein] results in increased expression of SYP protein (PMID 17085092)
- [Tretinoin co-treated with SHH protein co-treated with FGF8 protein] results in increased expression of TH mRNA (PMID 17085092)
- [Tretinoin co-treated with SHH protein co-treated with FGF8 protein] results in increased expression of TH protein (PMID 17085092)
- [Arsenic Trioxide co-treated with Tretinoin] results in increased expression of FGR mRNA (PMID 38179723)
- KAT2B protein promotes the reaction [Tretinoin results in increased expression of FGR mRNA] (PMID 28053092)
- [sodium arsenite co-treated with Tretinoin] results in increased expression of FKBP3 protein (PMID 39571964)
- [sodium arsenite co-treated with Tretinoin] results in increased expression of FKBP7 protein (PMID 39571964)
- [sodium arsenite co-treated with Tretinoin] results in increased expression of FLNC protein (PMID 39571964)
- FLT3 protein mutant form results in increased susceptibility to Tretinoin (PMID 16473406)
- SMAD3 protein inhibits the reaction [Tretinoin results in decreased expression of FN1] (PMID 24374174)
- TGFB3 protein inhibits the reaction [Tretinoin results in decreased expression of FN1] (PMID 24374174)
- [Tretinoin co-treated with Ascorbic Acid] results in increased expression of FN1 mRNA (PMID 16443354)
- romidepsin promotes the reaction [Tretinoin results in increased expression of FOLR2 mRNA] (PMID 16740727)
- romidepsin promotes the reaction [Tretinoin results in increased expression of FOLR2 protein] (PMID 16740727)
- Tretinoin inhibits the reaction [RARB protein binds to FOLR2 promoter] (PMID 16740727)
- Tretinoin inhibits the reaction [RARG protein binds to FOLR2 promoter] (PMID 16740727)
- Tretinoin promotes the reaction [RARA protein binds to FOLR2 promoter] (PMID 16740727)
- Tretinoin promotes the reaction [SP1 protein binds to FOLR2 promoter] (PMID 16740727)
- trichostatin A promotes the reaction [Tretinoin inhibits the reaction [RARG protein binds to FOLR2 promoter]] (PMID 16740727)
- trichostatin A promotes the reaction [Tretinoin promotes the reaction [SP1 protein binds to FOLR2 promoter]] (PMID 16740727)
- trichostatin A promotes the reaction [Tretinoin results in increased expression of FOLR2 mRNA] (PMID 16740727)
- trichostatin A promotes the reaction [Tretinoin results in increased expression of FOLR2 protein] (PMID 16740727)
- Valproic Acid promotes the reaction [Tretinoin results in increased expression of FOLR2 mRNA] (PMID 16740727)
- Valproic Acid promotes the reaction [Tretinoin results in increased expression of FOLR2 protein] (PMID 16740727)
- Tretinoin results in increased activity of [JUN protein binds to FOS protein] (PMID 30709899)
- [4-(5-benzo(1,3)dioxol-5-yl-4-pyridin-2-yl-1H-imidazol-2-yl)benzamide co-treated with Tretinoin] inhibits the reaction [Chir 99021 results in increased expression of FOXA1 mRNA] (PMID 31711903)
- Tretinoin inhibits the reaction [[Chir 99021 co-treated with 4-(5-benzo(1,3)dioxol-5-yl-4-pyridin-2-yl-1H-imidazol-2-yl)benzamide] results in increased expression of FOXC2 mRNA] (PMID 31711903)
- [Tretinoin co-treated with Ascorbic Acid] results in increased expression of FOXJ1 mRNA (PMID 16443354)
- [Tretinoin co-treated with Arsenic Trioxide] results in decreased expression of FSTL4 mRNA (PMID 15894607)
- [Tretinoin co-treated with Arsenic Trioxide] results in increased expression of FTL mRNA (PMID 15894607)
- [sodium arsenite co-treated with Tretinoin] results in decreased expression of FTSJ3 protein (PMID 39571964)
- [sodium arsenite co-treated with Tretinoin] results in increased expression of FXN protein (PMID 39571964)
- [Tretinoin co-treated with Arsenic Trioxide] results in decreased expression of G3BP2 protein (PMID 15894607)
- [sodium arsenite co-treated with Tretinoin] results in increased expression of GAA protein (PMID 39571964)
- [Tretinoin co-treated with Ascorbic Acid] results in decreased expression of GAK mRNA (PMID 16443354)
- [sodium arsenite co-treated with Tretinoin] results in increased expression of GAL protein (PMID 39571964)
- Dactinomycin inhibits the reaction [Tretinoin results in increased expression of GALM mRNA] (PMID 18052213)
- [Tretinoin co-treated with Arsenic Trioxide] results in increased expression of GALM mRNA (PMID 15894607)
- tributyltin promotes the reaction [Tretinoin results in decreased expression of GAPDH protein] (PMID 30806631)
- triphenyltin chloride promotes the reaction [Tretinoin results in decreased expression of GAPDH protein] (PMID 30806631)
- Thiophenes analog promotes the reaction [Tretinoin results in increased expression of GAS7 mRNA] (PMID 16140955)
- [Tretinoin co-treated with Arsenic Trioxide] results in increased expression of GAS7 mRNA (PMID 15894607)
- [Tretinoin co-treated with Ascorbic Acid] results in increased expression of GATA1 mRNA (PMID 16443354)
- [Tretinoin co-treated with Phenylbutyrates co-treated with 1-hydroxy-2-oxo-3,3-bis(2-aminoethyl)-1-triazene] results in increased expression of GATA4 protein (PMID 23284745)
- [4-(5-benzo(1,3)dioxol-5-yl-4-pyridin-2-yl-1H-imidazol-2-yl)benzamide co-treated with Tretinoin] inhibits the reaction [Chir 99021 results in increased expression of GATA6 mRNA] (PMID 31711903)
- [Tretinoin co-treated with Phenylbutyrates co-treated with 1-hydroxy-2-oxo-3,3-bis(2-aminoethyl)-1-triazene] results in increased expression of GATA6 protein (PMID 23284745)
- alpha-pyrrolidinononanophenone analog promotes the reaction [Tretinoin results in increased expression of GCLC mRNA] (PMID 38040126)
- [sodium arsenite co-treated with Tretinoin] results in decreased expression of GCLM protein (PMID 39571964)
- [sodium arsenite co-treated with Tretinoin] results in increased expression of GDI1 protein (PMID 39571964)
- [Tretinoin results in increased secretion of GDNF protein] which results in increased activity of RET protein (PMID 16849523)
- [anatoxin a co-treated with Tretinoin] results in increased expression of GFAP mRNA (PMID 38070836)
- [Tretinoin co-treated with Paclitaxel] results in increased expression of GFAP protein (PMID 18098270)
- [sodium arsenite co-treated with Tretinoin] results in decreased expression of GFER protein (PMID 39571964)
- [Tretinoin co-treated with Ascorbic Acid] results in increased expression of GFRA1 mRNA (PMID 16443354)
- [Tretinoin co-treated with Tamoxifen] results in decreased expression of GLUD1 protein (PMID 17098229)
